Pathway figure: Scheme showing a simplified biosynthetic pathway for maresins
Paper: Resolution of Cochlear Inflammation: Novel Target for Preventing or Ameliorating Drug-, Noise- and Age-related Hearing Loss. Gilda M. Kalinec, et al. Front Cell Neurosci. 2017;11:192. PMC5500902, F6
Automatic matches of the figure's words to Homo sapiens gene names (unchecked): RTL3, RTL1, PEG10

Caption: Scheme showing a simplified biosynthetic pathway for maresins. Macrophages convert DHA to the 13S-14S-epoxy-maresin intermediate, and from there MaR1, Mar2 and MaR3 are generated via soluble hydrolases. The 2-D structures were obtained from the PubChem Substance and Compound database with the following CID: 53477498 (14S-HpDHA), 60201795 (MaR1), 101894912 (MaR2), 52921996 (MaR3; National Center for Biotechnology Information, ).
